Kinetic measurements of one enzymatic reaction
Lactococcus lactis subsp. cremoris: aminoacylase (EC 3.5.1.14), Q9AH13. Source: Purification and characterisation of a lactococcal aminoacylase (PMID 12682714).
  forward direction; rate law Michaelis-Menten; recombinant; pH 7, 30 °C; Vmax 0.00231 ± 0.0001683 mol s^-1 g^-1, Km(N-Acetyl-L-glutamate) 0.0059 ± 0.0004 M, concentration(N-Acetyl-L-glutamate) 0.001 to 0.04 M, concentration(unknown compound) 0.02 mg/ml

Reaction: H2O + N-Acetyl-L-glutamate <-> L-Glutamate + Acetate (SABIO-RK)